Targeting the SUMO pathway as a novel treatment for anaplastic thyroid cancer
Targeting the SUMO pathway as a novel treatment for anaplastic thyroid cancer. James P. De Andrade, et al. Oncotarget. 2017 Dec 29;8(70):114801-114815. PMC5777733, F12

Shown if the proposed model of SUMO conjugation of TFAP2A (TF) controlling patterns of gene expression. SUMO unconjugated TFAP2A is sumoylated through an enzymatic cascade involving E1 SUMO enzymes SAE1/2, E2 SUMO enzyme UBC9 and E3 SUMO ligases (including the PIAS family, PIAS1-4) resulting in SUMO conjugation of target TFAP2A (TF). SUMO unconjugated TFAP2A regulates expression of genes associated with the differentiated non-CSC subtype. SUMO conjugated TFAP2A regulates the pattern of gene expression associated with the CSC/TIC subtype. The model demonstrates the plasticity of CSC/TIC altered through SUMO conjugation of the TFAP2A transcription factor.

Text mining of the figure suggests these Homo sapiens genes: SAE1, PIAS2, PIAS1, PIAS3, PIAS4, TF
Text mining of the figure suggests these Mus musculus genes: Sae1, Pias2, Pias1, Pias3, Pias4
